Pathway figure: Slit/Robo Signaling pathway in Bone Metabolism
Paper: Role of Slit/Robo Signaling pathway in Bone Metabolism. Lingyu Jiang, et al. Int J Biol Sci. 2022;18(3):1303-1312. PMC8771833, F4
Candidate Homo sapiens genes, from OCR of the figure and alias matching: ROBO1, ROBO3, SLIT3, ROBO2, SLIT2
Candidate Mus musculus genes, from OCR of the figure and alias matching: Robo1, Robo3, Slit3, Robo2, Slit2

Caption: The role of Slit/Robo signaling in metabolic bone coupling: Slit2/3 acts on osteoclasts through the Robo1/3 receptor to inhibit the migration and fusion of osteoclasts, resulting in the inhibition of osteoclast formation. Slit3 can also bind to the Robo1/2 receptor on osteoblasts and promote the migration and proliferation of osteoblast lines, thus promoting bone formation.
